Organism: Bos taurus
Type: enzyme
General function: Involved in growth factor activity
Specific function: Plays an important role in the regulation of embryonic development, cell proliferation, and cell differentiation. Required for normal limb and cardiac valve development during embryogenesis (By similarity).

Associated metabolites
Heparin

Protein: Fibroblast growth factor 4 (gene FGF4, UniProt P48803, BMDBP01388)